EC 2.4.1.393: MMP alpha-(1->4)-mannosyltransferase

Class: Transferases (EC 2.-.-.-) > Glycosyltransferases (EC 2.4.-.-) > Hexosyltransferases (EC 2.4.1.-)
Reaction catalysed:
- [3-O-methyl-alpha-D-mannosyl-(1->4)](n)-3-O-methyl-D-mannose + GDP-alpha-D-mannose = alpha-D-mannosyl-(1->4)-[3-O-methyl-alpha-D-mannosyl-(1->4)](n)-3-O-methyl-D-mannose + GDP + H(+)
Rhea reactions: [3-O-methyl-alpha-D-mannosyl-(1->4)](n)-3-O-methyl-D-mannose + GDP-alpha-D-mannose = alpha-D-mannosyl-(1->4)-[3-O-methyl-alpha-D-mannosyl-(1->4)](n)-3-O-methyl-D-mannose + GDP + H(+) (RHEA:77251); [3-O-methyl-alpha-D-mannosyl-(1->4)](n)-1-O,3-O-dimethyl-alpha-D-mannose + GDP-alpha-D-mannose = alpha-D-mannosyl-(1->4)-[3-O-methyl-alpha-D-mannosyl-(1->4)](n)-1-O,3-O-dimethyl-alpha-D-mannose + GDP + H(+) (RHEA:77335)
Comments:
- The enzyme, present in mycobacterial species that produce a 3-O-methylmannose polysaccharide (MMP), is involved in recycling and biosynthesis of the polymer.
- The enzyme has the highest activity with 3-O-methylated mannosides with 4-6 residues.
- The residue at the reducing end of the substrate is often dimethylated, with the second methyl group attached at the O-1 position.

Swiss-Prot proteins (1 in 1 organisms):
- Mycolicibacterium hassiacum (strain DSM 44199 / CIP 105218 / JCM 12690 / 3849) (Mycobacterium hassiacum): manT (K5BE02)
